Type: protein
Organism: Homo sapiens

Targets:
[this protein] down-regulates the activity of CACNB2 by binding. PMID 14701738
[this protein] down-regulates the activity of ROCK2 by binding. PMID 14701738, PMID 16757346

Regulator: GEM
Identifier: P55040
Protein name: GTP-binding protein GEM